FLG: innate immunity interactions
Curated in InnateDB. Organism: Homo sapiens.

ASPRV1 cleaves FLG (cleavage reaction; FLG as enzyme target, ASPRV1 as enzyme). cleavage assay, PMID 21542132
BLMH cleaves CAPN1 deiminated FLG (cleavage reaction; BLMH as enzyme, CAPN1 as enzyme, FLG as enzyme target). cleavage assay, PMID 19286660
CAPN1 cleaves FLG (enzymatic eaction; CAPN1 as enzyme, FLG as enzyme). protease assay, PMID 19286660
CAPN1 cleaves FLG (protein cleavage; CAPN1 as enzyme, FLG as enzyme target). cleavage assay, PMID 21531719
CASP14 cleaves FLG (enzymatic eaction; CASP14 as enzyme, FLG as enzyme). protease assay, PMID 19286660
CASP14 cleaves FLG (protein cleavage; CASP14 as enzyme, FLG as enzyme target). cleavage assay, PMID 21654840
CASP14 cleaves profilaggrin (protein cleavage; CASP14 as enzyme, FLG as enzyme). protease assay, PMID 17515931
Cndp2 cleaves FLG (protein cleavage; FLG as enzyme target, Cndp2 as enzyme). cleavage assay, PMID 9008230
FLG physically associates with KRT10 (physical association). anti tag coimmunoprecipitation, keratinocyte, keratinocyte cell line, PMID 22277945
FLG physically associates with KRT10 (physical association). pull down, skin, PMID 22277945
FLG physically associates with LOR (physical association). anti tag coimmunoprecipitation, keratinocyte, keratinocyte cell line, PMID 22277945
FLG physically associates with LOR (physical association). pull down, skin, PMID 22277945
FURIN cleaves FLG (protein cleavage; FURIN as enzyme, FLG as enzyme target). cleavage assay, fibroblast, kidney, PMID 11380615
Furin cleaves profilaggrin (protein cleavage; FURIN as enzyme, FLG as enzyme). protease assay, fibroblast, kidney, PMID 11380615
PADI1 deiminates FLG (enzymatic reaction; PADI1 as enzyme, FLG as enzyme target). enzymatic study, PMID 21531719
PADI1 deiminates FLG2 (enzymatic reaction; PADI1 as enzyme, FLG as enzyme target). enzymatic study, PMID 21531719
PADI2 deiminates FLG (enzymatic reaction; PADI2 as enzyme, FLG as enzyme target). enzymatic study, PMID 21531719
PADI2 deiminates FLG2 (enzymatic reaction; PADI2 as enzyme, FLG as enzyme target). enzymatic study, PMID 21531719
PADI3 deiminates FLG (enzymatic reaction; PADI3 as enzyme, FLG as enzyme target). enzymatic study, PMID 21531719
PADI3 deiminates FLG2 (enzymatic reaction; PADI3 as enzyme, FLG as enzyme target). enzymatic study, PMID 21531719
PCSK6 cleaves FLG (protein cleavage; PCSK6 as enzyme, FLG as enzyme target). cleavage assay, fibroblast, kidney, PMID 11380615
PCSK6 cleaves profilaggrin (protein cleavage; PCSK5 as enzyme, FLG as enzyme). protease assay, fibroblast, kidney, PMID 11380615
Padi3 deiminates FLG (enzymatic eaction; FLG as enzyme, Padi3 as enzyme). enzymatic study, PMID 19286660
Padi3 deiminates FLG (enzymatic reaction; FLG as enzyme target, Padi3 as enzyme). enzymatic study, PMID 19286660